Thermodynamics of the reactions of adenylate cyclase (EC 4.6.1.1), NIST TECRDB

ATP(aq) = adenosine 3':5'-(cyclic)phosphate(aq) + diphosphate(aq)
  Hayaishi O.; Greengard P.; Colowick S.P.; J. Biol. Chem.; 246 5840 (1971). Method: enzymatic assay. Buffer: Tris (0.050 mol dm-3) + HCl.
  - K' 0.065, T 298.15 K, pH 7.3, rating B
ATP(aq) = adenosine 3':5'-(cyclic)phosphate(aq) + diphosphate(aq)
  Kurashina Y.; Takai K.; Suzuki-Hori C.; Okamoto H.; Hayaishi O.; J. Biol. Chem.; 249 4824 (1974). Method: fluorimetry, spectrophotometry, and radioactivity. Buffer: Hepes (0.060 mol dm-3) + KOH.
  - K' 0.036, T 298.15 K, pH 6.5, rating A
  - K' 0.049, T 298.15 K, pH 6.8, rating A
  - K' 0.029, T 298.15 K, pH 6.2, rating A
  - K' 0.065, T 298.15 K, pH 7, rating A
  - K' 0.116, T 298.15 K, pH 7.3, rating A
  - K' 0.27, T 298.15 K, pH 7.7, rating A
ATP(aq) = adenosine 3':5'-(cyclic)phosphate(aq) + diphosphate(aq)
  Takai K.; Kurashina Y.; Suzuki C.; Okamoto H.; Ueki A.; Hayaishi O.; J. Biol. Chem.; 246 5843 (1971). Method: chromatography, fluorimetry, and radioactivity. Buffer: Tris (0.050 mol dm-3) + HCl.
  - K' 0.255, T 303.15 K, pH 7.3, rating C